MNXR192241: reaction in the MetaNetX namespace

Reaction: (S)-Autumnaline (MNXM13767) + a reduced flavin (MNXM728238) + O2 (MNXM735438) = an oxidized flavin (MNXM729100) + Isoandrocymbine (MNXM91210) + 2 H2O (WATER)
Not balanced or not checked.
Compounds:
- (S)-Autumnaline (MNXM13767; chebi:80672), C21H27NO5, charge 0, SMILES COC1=C(O)C=C2C(=C1)CCN(C)[C@H]2CCC1=CC(OC)=C(OC)C(O)=C1
- a reduced flavin (MNXM728238; chebi:62787), C12H11N4O2*, charge 0, SMILES [*]N1C2=CC(C)=C(C)C=C2NC2=C1NC(=O)NC2=O
- O2 (MNXM735438; chebi:15379), O2, charge 0, SMILES O=O
- an oxidized flavin (MNXM729100; chebi:60531), C12H8N4O2*, charge -1, SMILES [*]N1C2=CC(C)=C(C)C=C2N=C2C(=O)[N-]C(=O)N=C21
- Isoandrocymbine (MNXM91210; chebi:80673), C21H25NO5, charge 0, SMILES COC1=C[C@@]23CCN(C)[C@@H](CCC4=C2C(OC)=C(OC)C(O)=C4)C3=CC1=O
- H2O (WATER; mnx:WATER), H2O, charge 0, SMILES [H]O[H]
EC numbers: 1.14.19

The same reaction in each source database:
- MetaCyc RXN-9206: (S)-autumnaline + a reduced [NADPH-hemoprotein reductase] + dioxygen => (S)-isoandrocymbine + an oxidized [NADPH-hemoprotein reductase] + 2 H2O
